A drug

## Properties
Formula: C4H4O6. 2H2O. 2Na
Exact mass: 230.0015
Mol weight: 230.08

## Efficacy
Laxative

This drug is Sodium tartrate (NF).
KEGG drug D07108

## Classification
Anatomical Therapeutic Chemical (ATC) classification > A ALIMENTARY TRACT AND METABOLISM > A06 DRUGS FOR CONSTIPATION > A06A DRUGS FOR CONSTIPATION > A06AD Osmotically acting laxatives > A06AD21 Sodium tartrate

## Comment
ATC code: A06AD21

## Cross-references
PubChem: 51091448
LigandBox: D07108
